HTR5A: pathway-derived functional interactions
Reactome functional interaction network. Organism: Homo sapiens.

- HTR5A is acted on by [catalysis] GRK1, GRK2, GRK3, GRK4, GRK5, GRK6, GRK7.
- HTR5A is functionally linked, without direction, to [same complex, shared input] ARRB1, ARRB2, GNAI1, GNAI2, GNAI3, GNAT3, GNB1, GNG10, GNG12, GNG2, GNG3, GNG4, GNG5, GNG7, GNG8, GNGT1, GNGT2.
- HTR5A is inhibited by (-) [inhibition] GPSM1, GPSM3.